MNXR159013: 2-methylpropionyl-ACP malonyl-acyl-carrier-protein C-acyltransferase decarboxylating

Reaction: 4-methyl-3-oxo-pentanoyl-ACP + CO2 + acyl carrier protein = Isobutyryl-ACP + carboxyacetyl-[acyl-carrier protein]
Not balanced or not checked.
Compounds:
- 4-methyl-3-oxo-pentanoyl-ACP (MNXM1091965; biggM:4m3opACP)
- CO2 (MNXM13; chebi:16526), CO2, charge 0, SMILES O=C=O
- acyl carrier protein (named as in the source reaction)
- Isobutyryl-ACP (MNXM1093238; biggM:isobutACP)
- carboxyacetyl-[acyl-carrier protein] (MNXM731937; chebi:17330), C3H3O3S*, charge 0, SMILES [*]SC(=O)CC(=O)O

The same reaction in each source database:
- BiGG ISOGL3P (2-methylpropionyl-ACP malonyl-acyl-carrier-protein C-acyltransferase decarboxylating): Acyl carrier protein + CO2 CO2 + 4-methyl-3-oxo-pentanoyl-ACP = H+ + Malonyl-[acyl-carrier protein] + Isobutyryl-ACP
